Kinetic measurements of one enzymatic reaction
Arabidopsis thaliana: anthranilate synthase (EC 4.1.3.27), ASA1 (P32068). Source: Functional expression of Arabidopsis thaliana anthranilate synthase subunit I in Escherichia coli (PMID 7972519).
  forward direction; cofactor Mg2+; recombinant; pH 7.8, 22 °C; concentration(Mg2+) 0.005 M, concentration(NH3) 0.1 M, concentration(unknown compound) 0.025 mg/ml, Km(Chorismate) 0.00018 M, Vmax 7.5e-07 mol s^-1 g^-1, concentration(Chorismate) 3.4e-05 to 0.002 M
Catharanthus roseus: anthranilate synthase (EC 4.1.3.27), asa (Q9AW95). Source: Purification and characterization of anthranilate synthase from Catharanthus roseus (PMID 8444181).
  forward direction; cofactor Mg2+; rate law Michaelis-Menten; pH 8.5, 30 °C; concentration(Mg2+) 0.01 M, concentration(Chorismate) 0.001 M, Km(NH3) 0.079 ± 0.015 M, concentration(NH3) 0 to 0.1 M
Saccharomyces cerevisiae: anthranilate synthase (EC 4.1.3.27), TRP2 (P00899), TRP3 (P00937), TRP2 (P00899). Source: Purification and characterization of the indole-3-glycerolphosphate synthase/anthranilate synthase complex of Saccharomyces cerevisiae (PMID 3881257).
  forward direction; cofactor Mg2+; rate law Michaelis-Menten; recombinant; pH 8.55; concentration(Mg2+) 0.01 M, Km(NH3) 0.022 M, concentration(NH3) 0 to 0.05 M, concentration(Chorismate) 0.0002 M
  forward direction; cofactor Mg2+; rate law Michaelis-Menten; recombinant; pH 8.55; concentration(Mg2+) 0.01 M, Km(Chorismate) 5e-05 M, concentration(Chorismate) 0 to 0.0002 M, concentration(NH3) 0.05 M
Zea mays: anthranilate synthase (EC 4.1.3.27). Source: Functional expression of Arabidopsis thaliana anthranilate synthase subunit I in Escherichia coli (PMID 7972519).
  forward direction; tissue shoot; cofactor Mg2+; pH 7.8; concentration(Chorismate) 5e-06 to 0.001 M, Km(Chorismate) 2e-05 M, concentration(unknown compound) 0.0125 mg/ml, concentration(NH3) 0.1 M, concentration(Mg2+) 0.005 M

Reaction: NH3 + Chorismate <-> Pyruvate + H2O + Anthranilate (SABIO-RK)